Carbohydrate metabolism in I
Anaplasma phagocytophilum Infection Subverts Carbohydrate Metabolic Pathways in the Tick Vector, Ixodes scapularis. Alejandro Cabezas-Cruz, et al. Front Cell Infect Microbiol. 2017;7:23. PMC5293764, Figure 1

Model of carbohydrate metabolism in I. scapularis. The main enzymes involved in Glycolysis (GLY), Gluconeogenesis (GLN), Pentose phosphate pathway (PPP), Tricarboxylic acid cycle (TCA), Oxidative phosphorylation (OXPHOS) complex I to V, β-Oxidation and Glyceroneogenesis (GLYCENEO) and present in the genome of I. scapularis (Table ) are shown. The names and number of carbon molecules (Red circles) of the metabolic intermediates of these metabolic pathways are also shown. The names of the enzymes were abbreviated for the different pathways as GLY: Hexokinase (HXK), Phosphoglucose isomerase (PGI), Phosphofructokinase (PFK), Fructose-bisphosphate aldolase A (ALDA), Glyceraldehyde 3-phosphate dehydrogenase (GAPDH), Phosphoglycerate kinase 1 (PGK1), Phosphoglycerate mutase (cofactor-independent) (iPGM), Enolase (ENOL), Pyruvate kinase (PK); GLN: Glucose 6-phosphatase (1) (G6Pase (1)), Fructose-1,6-bisphosphatase (FBP), Phosphoenolpyruvate carboxykinase mitochondrial (1) (PEPCK-M (1)), Phosphoenolpyruvate carboxykinase mitochondrial (2) (PEPCK-M (2)), Phosphoenolpyruvate carboxykinase 1 cytoplasmatic (PEPCK-C), Pyruvate carboxylase (PC); PPP: Glucose 6-phosphate dehydrogenase (G6PD), 6-phosphogluconolactonase (PGLS), 6-phosphogluconate dehydrogenase (6PGD), Ribose 5-Phosphate Isomerase (RPI), Ribulose 5-Phosphate 3-Epimerase (RPPE), Transketolase (TKT), Transaldolase (TALDO); β-Oxidation: Acyl-CoA dehydrogenase family member 9 (ACAD9), Short-chain specific acyl-CoA dehydrogenase (1) (SCAD1), Short-chain specific acyl-CoA dehydrogenase (2) (SCAD2), Medium-chain acyl-CoA dehydrogenase (MCAD), Very long-chain acyl-CoA dehydrogenase (VLCAD), Enoyl-CoA hydratase (ECHD), 3-hydroxyacyl CoA dehydrogenase (3HCD), 3-ketoacyl-CoA thiolase (Thiolase I) (THIOL); GLYCENEO: Triosephosphate isomerase (TPI), Glycerol-3-phosphate dehydrogenase cytoplasmic (GPDHc); OXPHOS: Complex I: NADH dehydrogenases (NDUS7, NDUS8, NDUV2, NDUS3, NDUS2 and NDUV1), NADH-ubiquinone oxidoreductases (NDUS1, ND1 and ND5); Complex II: Succinate dehydrogenases (SDHA, SDHB, SDHC, SDHD); Complex III: Cytochrome b and b-c1 complexe subunits (QCR1, QCR2, CYTB, RIESKE, QCR6, QCR7, QCR8, QCR9, QCR10, QCR11), Cytochrome c1 (CYTC1); Complex IV: Cytochrome c oxidase subunits (COX1, COX2, COX3, COX5A, COX5B, COX6A, COX6B, COX6C, COX8); Complex V: ATP synthase subunits (ATPSA1, ATPSA2, ATPSB, ATPSG, ATPSD, ATPSE, ATPB, ATPC).

Text mining of the figure suggests these Homo sapiens genes: TKT, GAPDH, PGK1, ACAD9, IDH3A, FH
